MNXR161472: Phospholipid: diacylglycerol acyltransferase (16:1(9Z)/16:0/20:5(5Z,8Z,11Z,14Z,17Z))

Reaction: 1,2-Diacyl-sn-glycerol(16:1(9Z)/16:0) (MNXM1091520) + Phosphatidylcholine(18:1(9Z)/20:5(5Z,8Z,11Z,14Z,17Z)) (MNXM1093773) = 1-18:1(9Z)-2-lysophosphatidylcholine (MNXM1091652) + Triacylglycerol (16:1(9Z)/16:0/20:5(5Z,8Z,11Z,14Z,17Z)) (MNXM1094193)
Not balanced or not checked.
Compounds:
- 1,2-Diacyl-sn-glycerol(16:1(9Z)/16:0) (MNXM1091520; biggM:12dgr1619Z160)
- Phosphatidylcholine(18:1(9Z)/20:5(5Z,8Z,11Z,14Z,17Z)) (MNXM1093773; biggM:pc1819Z205n3)
- 1-18:1(9Z)-2-lysophosphatidylcholine (MNXM1091652; biggM:1agpc181)
- Triacylglycerol (16:1(9Z)/16:0/20:5(5Z,8Z,11Z,14Z,17Z)) (MNXM1094193; biggM:tag1619Z160205n3)

The same reaction in each source database:
- BiGG PLDAGAT_HDE_PALM_EPA_PC_5_c (Phospholipid: diacylglycerol acyltransferase (16:1(9Z)/16:0/20:5(5Z,8Z,11Z,14Z,17Z))): 1-18:1(9Z)-2-lysophosphatidylcholine + Triacylglycerol (16:1(9Z)/16:0/20:5(5Z,8Z,11Z,14Z,17Z)) = 1,2-Diacyl-sn-glycerol(16:1(9Z)/16:0) + Phosphatidylcholine(18:1(9Z)/20:5(5Z,8Z,11Z,14Z,17Z))
